Mitochindrial Aspartate (cpd29974) in ModelSEED biochemistry

Synonyms: Aspartate

Formed in:
- L-Glutamate + Oxaloacetate <=> 2-Oxoglutarate + Mitochindrial Aspartate (rxn33947, EC 2.6.1.1)
Consumed in:
- L-Glutamate [inside] + H+ [inside] + Mitochindrial Aspartate [outside] <=> L-Glutamate [outside] + H+ [outside] + Aspartate [inside] (rxn34103)